Relations of Homo sapiens AUH in HumanCyc, through Pathway Commons
Pathway Commons derived these pairs by rule from the database's reactions. Any PMIDs belong to those reactions, and may not test the pair.

AUH catalyses a step that precedes the step catalysed by HMGCR [PMID 10698924, 11738050].